Abscisic acid metabolism and signaling pathway in plants
Molecular Mechanisms Underlying Abscisic Acid/Gibberellin Balance in the Control of Seed Dormancy and Germination in Cereals. Pham A. Tuan, et al. Front Plant Sci. 2018;9:668. PMC5974119, F1

Abscisic acid metabolism and signaling pathway in plants. ZEP, zeaxanthin epoxidase; NCED, 9-cis-epoxycarotenoid dioxygenase; ABA2, ABA deficient 2 (short chain alcohol dehydrogenase); AAO3, abscisic aldehyde oxidase; CYP707A1, a cytochrome P450 monooxygenase gene encoding ABA-8′-hydroxylases; PA, phaseic acid; PYR/PYL/RCAR, pyrabactin resistance/pyrabactin-like/regulatory components of ABA receptors; PP2C, protein phosphatase 2C; SnRK2, SNF1-related protein kinase2; ABI3, abscisic acid insensitive 3; ABI4, abscisic acid insensitive 4; ABI5, abscisic acid insensitive 5; VP1, viviparous 1; ABF, ABRE binding factor.

Possible Homo sapiens genes, matched automatically to the figure's text: ABI3
